Pathway figure: Molecular mechanism by which intermittent fasting (IF) affects tumor cell growth
Paper: The role and its mechanism of intermittent fasting in tumors: friend or foe?. Xu Zhao, et al. Cancer Biol Med. 2021 Feb 15;18(1):63-73. PMC7877171, F3
Possible Homo sapiens genes, matched automatically to the figure's text: SIRT3, IGF1, NAMPT, LEPR, PRDM11, PRDM1
Possible Mus musculus genes, matched automatically to the figure's text: Sirt3, Igf1, Nampt, Lepr, Prdm11, Prdm1

Caption: The molecular mechanism by which intermittent fasting (IF) affects tumor cell growth. Mechanistically, IF inhibits the IGF-1/AKT and mTORC1 pathways in tumor cells, while the AMPK, SIRT1, and SIRT3 pathways are activated. In addition, AMPK and SIRTs depend on each other in IF-associated metabolic adaptation. However, AMPK can induce activation of SIRT1 through NAMPT, while SIRT1 can activate AMPK through LKB1 regulation. FOXO3a (a downstream molecule of SIRT1 and SIRT3) and AMPK can each enhance the other’s transcriptional activities. Furthermore, SIRT3 inhibits tumor growth by activating FOXO3a and the expression of superoxide dismutase (SOD), thereby reducing the level of reactive oxygen species and negatively regulating the expression of HIF-1α. SIRT3 activates SOD2 via upregulation of FOXO3a. Furthermore, IF can selectively inhibit tumor growth by upregulating LEPR and its downstream signaling pathway protein, PRDM1.
